a [protein]-3-O-(L-glutamyl)-L-threonine (cpd45396) in ModelSEED biochemistry

formula C9H15N2O5R2, charge 1; SMILES *[NH2+]C(C(*)=O)[C@@H](C)OC(=O)[C@@H]([NH3+])CCC(=O)[O-]

MetaCyc Protein-Thr-3-O-Glu

Formed in:
- H+ + Charged-GLT-tRNAs + Proteins-L-Threonines <=> GLT-tRNAs + a [protein]-3-O-(L-glutamyl)-L-threonine (rxn58125)
Consumed in:
- a [protein]-3-O-(L-glutamyl)-L-threonine <=> L-Glutamate + 2 H+ + a [protein]-dehydrobutyrine (rxn59602)